Reaction: H2O + Cefsulodin <-> Substituted beta-amino acid (SABIO-RK)

Aeromonas hydrophila: beta-lactamase (EC 3.5.2.6), cphA (P26918). Source: Kinetic analysis of extension of substrate specificity with Xanthomonas maltophilia, Aeromonas hydrophila, and Bacillus cereus metallo-beta-lactamases (PMID 7695305).
  H2O + Cefsulodin => Substituted beta-amino acid; rate law Michaelis-Menten; recombinant; pH 6.5, 30 °C; Km(Cefsulodin) 0.00013 ± 1e-05 M, kcat/Km(Cefsulodin) 350 M^-1 s^-1, kcat 0.05 s^-1
Bacillus cereus: beta-lactamase (EC 3.5.2.6).
  H2O + Cefsulodin => Substituted beta-amino acid; rate law Michaelis-Menten; recombinant; pH 6.5, 30 °C; Km(Cefsulodin) 0.00023 ± 2e-05 M, kcat/Km(Cefsulodin) 5.4e+04 M^-1 s^-1, kcat 12.5 s^-1
Pseudomonas aeruginosa: beta-lactamase (EC 3.5.2.6), bla(BEL1) (Q3SAW3). Source: BEL-1, a novel clavulanic acid-inhibited extended-spectrum beta-lactamase, and the class 1 integron In120 in Pseudomonas aeruginosa (PMID 16127048).
  H2O + Cefsulodin => Substituted beta-amino acid; recombinant; pH 7, 30 °C; kcat/Km(Cefsulodin) 1.7e+05 M^-1 s^-1, Km(Cefsulodin) 0.00015 M, kcat 25 s^-1
Stenotrophomonas maltophilia: beta-lactamase (EC 3.5.2.6).
  Cefsulodin + H2O => Substituted beta-amino acid; rate law Michaelis-Menten; pH 6.5, 30 °C; kcat/Km(Cefsulodin) 1.5e+06 M^-1 s^-1, concentration(Nitrocefin) 0.0002 M, Km(Cefsulodin) 5e-06 ± 3e-07 M, kcat 7.5 s^-1
  Cefsulodin + H2O => Substituted beta-amino acid; rate law Michaelis-Menten; recombinant; pH 7, 25 °C; Km(Cefsulodin) 3.2e-05 ± 5e-06 M, kcat 0.086 ± 0.005 s^-1, kcat/Km(Cefsulodin) 2700 M^-1 s^-1, concentration(Cefsulodin) 3.2e-06 to 0.00032 M